PRKCZ (protein kinase C zeta)
Canis lupus familiaris, PhosphoSitePlus kinase-substrate dataset

Notation: residue and position, then seven residues on each side, with modifiable residues in lower case

Substrates (1):
- TJP2 (tight junction protein 2): S257 PDARHAGsRsRsREH (in vivo, human kinase)
